Ortholog: cyclic nucleotide gated channel alpha 3
KEGG ortholog K04950
Symbol: CNGA3

Pathways
* cAMP signaling pathway (map04024)
* Olfactory transduction (map04740)

Diseases
* Achromatopsia (H00971)

Functional classification
* KEGG Orthology (KO) > Brite Hierarchies > Protein families: signaling and cellular processes > Ion channels
* Ion channels > Voltage-gated cation channels > Cyclic nucleotide-gated channel (CNG)

Genes in model organisms
* Homo sapiens (human): CNGA3
* Mus musculus (house mouse): Cnga3
* Drosophila melanogaster (fruit fly): CngA
* Caenorhabditis elegans (nematode): tax-4
* Rattus norvegicus (rat): Cnga3
* Danio rerio (zebrafish): LOC100334711, cnga3a

Cross-references
* GO: 0005221
* TC: 1.A.1.5.12 1.A.1.5.13 1.A.1.5.18 1.A.1.5.20

References
* Wissinger B et al. Cloning, chromosomal localization and functional expression of the gene encoding the alpha-subunit of the cGMP-gated channel in human cone photoreceptors. Eur J Neurosci 9:2512-21 (1997) PMID:9517456
